# Dephosphorylation of kinetochore
KEGG network element N01536, Homo sapiens
Type: Reference

[Definition]
NDC80C == (SKA1+SKA2+SKA3) == PP1 -| (MPS1,AURKB)

[Steps]
(1) NDC80C (NDC80+NUF2+SPC24+SPC25) forms a complex with (SKA1+SKA2+SKA3).
(2) (SKA1+SKA2+SKA3) forms a complex with PP1 (PPP1CA+PPP1CB+PPP1CC).
(3) PP1 inhibits (MPS1,AURKB) (TTK, AURKB).

[Genes]
NDC80; NDC80 kinetochore complex component (GeneID 10403)
NUF2; NUF2 component of NDC80 kinetochore complex (GeneID 83540)
SPC24; SPC24 component of NDC80 kinetochore complex (GeneID 147841)
SPC25; SPC25 component of NDC80 kinetochore complex (GeneID 57405)
SKA1; spindle and kinetochore associated complex subunit 1 (GeneID 220134)
SKA2; spindle and kinetochore associated complex subunit 2 (GeneID 348235)
SKA3; spindle and kinetochore associated complex subunit 3 (GeneID 221150)
PPP1CA; protein phosphatase 1 catalytic subunit alpha (GeneID 5499)
PPP1CB; protein phosphatase 1 catalytic subunit beta (GeneID 5500)
PPP1CC; protein phosphatase 1 catalytic subunit gamma (GeneID 5501)
TTK; TTK protein kinase (GeneID 7272)
AURKB; aurora kinase B (GeneID 9212)

[Network maps]
Regulation of kinetochore-microtubule interactions (nt06515)

[References]
Moura M and Conde C. Phosphatases in Mitosis: Roles and Regulation. Biomolecules 9:55 (2019) doi:10.3390/biom9020055
Saurin AT. Kinase and Phosphatase Cross-Talk at the Kinetochore. Front Cell Dev Biol 6:62 (2018) doi:10.3389/fcell.2018.00062
